A drug

Properties:
- Type: Monoclonal antibody

Efficacy:
- Immunomodulator, Anti-CD4 antibody

Targets:
- CD4

Pathways of the targets:
- Cytokine-cytokine receptor interaction (hsa04060)
- Cell adhesion molecules (hsa04514)
- Antigen processing and presentation (hsa04612)
- T cell receptor signaling pathway (hsa04660)

The drug described above: Priliximab (USAN/INN)
KEGG drug D05610

Classification:
- Target-based classification of drugs > Cell surface molecules and ligands > Other cell surface molecules > CD molecules > CD4

Comment:
- Treatment of autoimmune lymphoproliferative diseases and in organ transplantation

Cross-references:
- CAS: 147191-91-1
- PubChem: 47207273
